CHIAP2 (Homo sapiens): relations recorded in Comparative Toxicogenomics Database

CHIAP2 is affected by benzo[a]pyrene [PMID 27901495]; copper(II) sulfate [PMID 19549813]; leflunomide [PMID 28988120].